tryptophan
Type: small molecule
Organism: Homo sapiens
Identifier: CHEBI:27897

Curated causal relations that act on it:
SLC36A4 (Neutral amino acid uniporter 4) up-regulates the quantity of tryptophan (small molecule) by relocalization.
  Evidence (PMID 21097500; Xenopus laevis): HPAT4 in Xenopus oocytes mediated sodium-independent, electroneutral uptake of [(3)H]proline, with the highest rate of uptake when the uptake medium pH was 7.4 and an affinity of 3.13 μM. Tryptophan was also an excellently transported substrate with a similarly high affinity (1.72 μM).

TPH1 (Tryptophan 5-hydroxylase 1) down-regulates the quantity of tryptophan (small molecule) by chemical modification.
  Evidence (PMID 31024440; Homo sapiens; brain): In serotonergic neurons Trp serves as the precursor for 5-HT. The 5-HT metabolic pathway is initiated by Trp being hydroxylated to the intermediate 5-hydroxytryptophan (5-HTP), which is subsequently decarboxylated to become 5-HT Thus, the rate limiting step in the biosynthesis of 5-HT is the hydroxylation of Trp which is catalyzed by the enzyme tryptophan hydroxylase (TPH) (Figure 1). This enzyme is specific for 5-HT producing cells, however, it is present in two different isoforms, TPH1 and TPH2 [reviewed in (22, 23)].

TPH2 (Tryptophan 5-hydroxylase 2) down-regulates the quantity of tryptophan (small molecule) by chemical modification.
  Evidence (PMID 31024440; Homo sapiens; brain): In serotonergic neurons Trp serves as the precursor for 5-HT. The 5-HT metabolic pathway is initiated by Trp being hydroxylated to the intermediate 5-hydroxytryptophan (5-HTP), which is subsequently decarboxylated to become 5-HT Thus, the rate limiting step in the biosynthesis of 5-HT is the hydroxylation of Trp which is catalyzed by the enzyme tryptophan hydroxylase (TPH) (Figure 1). This enzyme is specific for 5-HT producing cells, however, it is present in two different isoforms, TPH1 and TPH2 [reviewed in (22, 23)].

WARS1 (Tryptophan--tRNA ligase, cytoplasmic) down-regulates the quantity of tryptophan (small molecule) by chemical modification.
  Evidence (PMID 14660560; Homo sapiens): Aminoacyl-tRNA synthetases (aaRSs)1 are a family of ancient enzymes that catalyze amino acid activation by ATP and the subsequent aminoacylation to its cognate tRNA. Alternative splicing produces two forms of hTrpRS in human cells: full-length hTrpRS (residues 1-471) and mini-hTrpRS (residues 48-471)